sog-10 (WB:WBGene00004943)
Organism: Caenorhabditis elegans
Type: Gene Ontology causal activity model

Annotated activities:
- WBGene00004943 acts causally upstream of or within germ cell development [genetic interaction: PMID 8307319]
- WBGene00004943 acts causally upstream of or within embryo development ending in birth or egg hatching [genetic interaction: PMID 8307319]
- WBGene00004943 acts causally upstream of or within masculinization of hermaphroditic germ-line [mutant phenotype: PMID 8307319]